Complex: TBK1-IKKepsilon-SINTBAD complex
Organism: Homo sapiens
Complex Portal accession: CPX-6090

Serine/threonine-protein kinase complex that plays a role in antiviral innate immunity.

Properties: TBK1 binds IKBKE. Adaptor proteins NAP1/AZI2 (Q9H6S1), TANK (Q92844) and SINTBAD/TBKBP1 (A7MCY6) form alternative complexes with TBK1 that are localized to distinct subcellular compartments (CPX-6038, CPX-6089 and CPX-6090). TANK, AZI2 and TBKBP1 all bind to the coiled-coil 2 in TBK1 and compete for TBK1 binding for different cellular responses.

Gene Ontology: serine/threonine protein kinase complex (GO:1902554); protein serine/threonine kinase activity (GO:0004674); defense response to virus (GO:0051607); type I interferon signaling pathway (GO:0060337)

Components:
1. TBKBP1 (TANK-binding kinase 1-binding protein 1, UniProt A7MCY6)
2. IKBKE (Inhibitor of nuclear factor kappa-B kinase subunit epsilon, UniProt Q14164)
3. TBK1 (Serine/threonine-protein kinase TBK1, UniProt Q9UHD2)

EC: 2.7.11.1, 2.7.11.10
Rhea reactions: RHEA:19073, RHEA:17989, RHEA:46608
Evidence: biological system reconstruction evidence based on inference from background scientific knowledge used in manual assertion (ECO:0005547)
References: PMID 23395801, PMID 21931631, PMID 17142768